# AR (androgen receptor)

Organism: Homo sapiens
Source: TRRUST v2
Content: regulatory links found by sentence-based text mining and checked by hand

Activated targets (27):
- NAT1 (N-acetyltransferase 1): PMID 17210686
- PC (pyruvate carboxylase): PMID 18497079
- ARG2 (arginase 2): PMID 20711410
- ARG1 (arginase 1): PMID 20711410
- KISS1R (KISS1 receptor): PMID 18331266
- CDK20 (cyclin dependent kinase 20): PMID 21747169
- CDH2 (cadherin 2): PMID 17297473, 18535113
- CDC6 (cell division cycle 6): PMID 24583551, 18541154
- TMPRSS2 (transmembrane serine protease 2): PMID 20308527, 21761340, 23192983
- EP300 (EP300 lysine acetyltransferase): PMID 22334658
- WNT7B (Wnt family member 7B): PMID 21741601
- NKX3-1 (NK3 homeobox 1): PMID 16697957, 17303007, 11238180
- ETV1 (ETS variant transcription factor 1): PMID 19789348
- VEGFA (vascular endothelial growth factor A): PMID 16007189, 23369005
- TH (tyrosine hydroxylase): PMID 16356647
- ERBB3 (erb-b2 receptor tyrosine kinase 3): PMID 21741601
- EGFR (epidermal growth factor receptor): PMID 11556855, 21613411
- TJP1 (tight junction protein 1): PMID 18535113
- CTNNB1 (catenin beta 1): PMID 18535113
- JUN (Jun proto-oncogene, AP-1 transcription factor subunit): PMID 20148354
- KISS1 (KiSS-1 metastasis suppressor): PMID 18331266
- TGFA (transforming growth factor alpha): PMID 11556855
- ACTA1 (actin alpha 1, skeletal muscle): PMID 15623502
- PTEN (phosphatase and tensin homolog): PMID 23418309, 20729295, 21532617
- ERBB2 (erb-b2 receptor tyrosine kinase 2): PMID 21613411, 21741601
- IGF1R (insulin like growth factor 1 receptor): PMID 15033751, 17202144
- HMOX1 (heme oxygenase 1): PMID 11965035

Repressed targets (21):
- BTG1 (BTG anti-proliferation factor 1): PMID 16281084
- UCN (urocortin): PMID 23801677
- SERPINB5 (serpin family B member 5): PMID 16304843
- TSC2 (TSC complex subunit 2): PMID 21036700
- CLK3 (CDC like kinase 3): PMID 16281084
- WEE1 (WEE1 G2 checkpoint kinase): PMID 16281084
- CDH1 (cadherin 1): PMID 18794357
- NFKB1 (nuclear factor kappa B subunit 1): PMID 18386814
- TSC1 (TSC complex subunit 1): PMID 21036700
- VIM (vimentin): PMID 18535113
- PTGS2 (prostaglandin-endoperoxide synthase 2): PMID 18386814
- RELA (RELA proto-oncogene, NF-kB subunit): PMID 18386814
- MUC1 (mucin 1, cell surface associated): PMID 21308711
- SEPTIN7 (septin 7): PMID 16281084
- BTG2 (BTG anti-proliferation factor 2): PMID 16281084
- REST (RE1 silencing transcription factor): PMID 24163104
- AKR1C3 (aldo-keto reductase family 1 member C3): PMID 22971343
- CRH (corticotropin releasing hormone): PMID 16446741
- CYP7B1 (cytochrome P450 family 7 subfamily B member 1): PMID 16630558
- XIAP (X-linked inhibitor of apoptosis): PMID 20589722
- NRAS (NRAS proto-oncogene, GTPase): PMID 16281084

Targets reported both ways (3):
- CDKN1A (cyclin dependent kinase inhibitor 1A): PMID 10076995, 16281084
- AKT1 (AKT serine/threonine kinase 1): PMID 11278645, 20589722
- KLK3 (kallikrein related peptidase 3): PMID 10547578, 11006269, 11504717, 11571582, 12958311, 16425097, 16434977, 16724108, 17566103, 20069563, 21780100, 22179832 and 33 more

Targets, direction not stated (42):
- FOXA1 (forkhead box A1): PMID 12750453
- PSCA (prostate stem cell antigen): PMID 23330817
- ALDH1A3 (aldehyde dehydrogenase 1 family member A3): PMID 17526768
- HMMR (hyaluronan mediated motility receptor): PMID 18174258
- NDRG1 (N-myc downstream regulated 1): PMID 17075604
- CRISP1 (cysteine rich secretory protein 1): PMID 11223178
- FN1 (fibronectin 1): PMID 21055159
- CDH11 (cadherin 11): PMID 20191612
- PIGR (polymeric immunoglobulin receptor): PMID 11171058
- CDK6 (cyclin dependent kinase 6): PMID 15790678
- KLK2 (kallikrein related peptidase 2): PMID 11532861, 16751804, 20688158, 9241247
- UGT2B15 (UDP glucuronosyltransferase family 2 member B15): PMID 18302198
- SRD5A3 (steroid 5 alpha-reductase 3): PMID 22194926
- PEBP1 (phosphatidylethanolamine binding protein 1): PMID 23095933
- STIM1 (stromal interaction molecule 1): PMID 21432868
- KLK1 (kallikrein 1): PMID 11532861
- PNRC1 (proline rich nuclear receptor coactivator 1): PMID 10894149
- GNMT (glycine N-methyltransferase): PMID 23997240
- FOLH1 (folate hydrolase 1): PMID 12539223
- FKBP4 (FKBP prolyl isomerase 4): PMID 23192983
- TCF7L2 (transcription factor 7 like 2): PMID 12799378
- MID1 (midline 1): PMID 24913494
- GREB1 (growth regulating estrogen receptor binding 1): PMID 16496412
- CRISP3 (cysteine rich secretory protein 3): PMID 11223178
- TBP (TATA-box binding protein): PMID 9238003
- IGFBP3 (insulin like growth factor binding protein 3): PMID 23859805
- BSG (basigin (Ok blood group)): PMID 14633669
- KLF5 (KLF transcription factor 5): PMID 19460858
- PMEPA1 (prostate transmembrane protein, androgen induced 1): PMID 17075604, 18703514
- CCN3 (cellular communication network factor 3): PMID 23318417
- PTPN1 (protein tyrosine phosphatase non-receptor type 1): PMID 22282656
- MED1 (mediator complex subunit 1): PMID 17483314
- ATAD2 (ATPase family AAA domain containing 2): PMID 22771493
- KLK4 (kallikrein related peptidase 4): PMID 12539223
- GTF2F1 (general transcription factor IIF subunit 1): PMID 9238003
- ELK4 (ETS transcription factor ELK4): PMID 18469865
- TRPS1 (transcriptional repressor GATA binding 1): PMID 15613454
- IFI16 (interferon gamma inducible protein 16): PMID 16494870
- SESN1 (sestrin 1): PMID 16751804
- PIP (prolactin induced protein): PMID 21809344
- MYC (MYC proto-oncogene, bHLH transcription factor): PMID 24512546
- USP26 (ubiquitin specific peptidase 26): PMID 20501646
